D-cysteate sulfo-lyase
Rhea reaction RHEA:13441

Enzyme classification: EC 4.4.1.25, D-cysteate sulfo-lyase
Equation: D-cysteate + H2O = sulfite + pyruvate + NH4(+) + H(+)
Left side:
- D-cysteate [D-cysteate(1-)]: CHEBI:747270; formula C3H6NO5S, charge -1
- H2O [water]: CHEBI:15377; formula H2O, charge 0; SMILES O
Right side:
- sulfite: CHEBI:17359; formula O3S, charge -2; SMILES O=S([O-])[O-]
- pyruvate: CHEBI:15361; formula C3H3O3, charge -1; SMILES CC(=O)C(=O)[O-]
- NH4(+) [ammonium]: CHEBI:28938; formula H4N, charge 1; SMILES [NH4+]
- H(+) [hydron]: CHEBI:15378; formula H, charge 1; SMILES [H+]
Reaction SMILES (left to right): [NH3+][C@@H](CS(=O)(=O)[O-])C(=O)[O-].[H]O[H]>>O=S([O-])[O-].CC(=O)C(=O)[O-].[H][N+]([H])([H])[H].[H+]
Status: approved, chemically balanced.
Gene Ontology function: GO:0034011 L-cysteate sulfo-lyase activity
Cross-references: MetaCyc 4.4.1.25-RXN; KEGG R07634
Comment: Multi-step reaction: RHEA:43028 + RHEA:40667 + RHEA:40671.

Enzymes curated in Swiss-Prot (2 proteins, 2 organisms):
- Roseovarius nubinhibens (strain ATCC BAA-591 / DSM 15170 / ISM): cuyA, L-cysteate sulfo-lyase (A3SQG3; physiological direction left-to-right; experimental; PMID:19581363)
- Ruegeria pomeroyi (strain ATCC 700808 / DSM 15171 / DSS-3) (Silicibacter pomeroyi): cuyA, L-cysteate sulfo-lyase (Q5LL69; experimental; PMID:16302849)

Literature: PMID:16302849, PMID:38750791
